Organism: Drosophila melanogaster

Ligands in cell-cell communication lists:
1. NPF (Neuropeptide F): listed by FlyPhoneDB, FlyPhoneDB2; other; high rank; annotation

Receptor: NPFR
Protein name: Neuropeptide F receptor